DnaA regulatory inactivator Hda (hda, b2496, UniProt P69931)

Organism: Escherichia coli K-12 MG1655
General function: negative regulation of DNA-dependent DNA replication initiation
Specific function: Mediates the interactions of DNA replication initiator protein DnaA with DNA polymerase subunit beta sliding clamp (dnaN). Stimulates hydrolysis of ATP-DnaA to ADP-DnaA, rendering DnaA inactive for reinitiation, a process called regulatory inhibition of DnaA or RIDA. ADP-binding activates Hda to hydrolyze DnaA-ATP; Hda monomers bind to ADP with about 200-fold greater affinity than for ATP. RIDA function can be genetically separated from viability, suggesting this protein has another function as well.Suppresses the toxic effect of overexpressing a TrfA N-terminal 163 residue fragment. Inhibits inner membrane-associated plasmid IncP-alpha RK2 replication probably by interacting with plasmid-encoded TrfA.

Gene Ontology
Function: DNA replication; DNA replication initiation; identical protein binding; membrane; negative regulation of DNA-dependent DNA replication initiation; nucleotide binding; plasma membrane; sequence-specific DNA binding